H4C2 (Homo sapiens): relations recorded in Comparative Toxicogenomics Database
This database curates links between chemicals and genes. Its gene-to-gene pairs are inferred by rule, often only because both genes are linked to the same chemical, so the cited papers may not show a direct effect.

H4C2 has its expression controlled by INS [PMID 28628672]; TP53 [PMID 15016801].
H4C2 has its state changed by AHCY [PMID 17698632, 18487201]; ALDH1A1 [PMID 17079450, 27793605]; ALDH1A2 [PMID 10862743, 12547725, 16166285, 16368932, 16818722, 16982809 and 4 more]; ALDH1A3 [PMID 16207763, 16836633, 17079450, 17473173, 17526768, 18831967 and 1 more]; AQP7 [PMID 11972053, 32406909]; AQP9 [PMID 11972053, 19341753, 32406909]; AS3MT [PMID 28537708, 32406909]; CES1 [PMID 15657354, 18499340]; CTSL [PMID 23968587, 32406909]; CYP26A1 [PMID 17079450, 18059332]; CYP26B1 [PMID 17079450, 29379198]; DDC [PMID 11445284, 17698632]; FLOT1 [PMID 22669515, 25895662]; FLOT2 [PMID 22669515, 25895662]; GH1 [PMID 17311540, 17324600, 17698632]; GSTO1 [PMID 16930657, 32406909]; HCAR2 [PMID 16386710, 17079450]; HCAR3 [PMID 16386710, 17079450]; HMOX1 [PMID 17079450, 21660147]; IL1B [PMID 15382119]; MTHFR [PMID 7647779, 17698632, 19646848]; OGA; PNP [PMID 12928150, 19248796, 32406909]; PPARG [PMID 17079450]; PTGDS [PMID 16386710, 17079450].
H4C2 has its state changed by PTGS1 [PMID 16386710, 17079450]; RDH10 [PMID 16982809, 17079450]; SDR16C5 [PMID 17079450, 27793605]; SELENBP1 [PMID 15964820, 29255262]; SLC28A1 [PMID 17698632, 19139132]; SLCO1B1 [PMID 16479312, 32406909]; TNF.
H4C2 is affected by 1-chloro-2,4-dinitrobenzene [PMID 29267982]; 17beta-estradiol [PMID 16489025]; 2,3,7,8-tetrachlorodibenzodioxine [PMID 16489025, 19056653]; 3-isobutyl-1-methyl-7H-xanthine [PMID 28628672]; 5-aza-2'-deoxycytidine [PMID 15657354]; 5-azacytidine [PMID 17698632]; 5-fluorouracil [PMID 17039268]; 9-cis-retinoic acid [PMID 15964820]; Lactic Acid [PMID 30851411]; N(alpha)-methyl-L-tryptophan [PMID 31054353]; N-benzyloxycarbonyl-L-leucyl-L-leucyl-L-leucinal [PMID 15857753]; N-methyl-N'-nitro-N-nitrosoguanidine [PMID 12634122]; Salmeterol xinafoate [PMID 15531761]; acetylsalicylic acid [PMID 16893520]; all-trans-retinoic acid [PMID 7501971, 16613989, 16845368, 17079450, 17185360, 17428788 and 5 more]; arsenite(3-) [PMID 32406909]; benzo[a]pyrene [PMID 20127859, 22316170, 26238291, 27901495]; benzo[a]pyrene diol epoxide I [PMID 17944540]; berberine [PMID 27311644]; bisphenol A [PMID 29275510, 31601247]; bisphenol F [PMID 28628672]; budesonide [PMID 18951874]; butyric acid [PMID 15103026]; cadmium atom [PMID 35301059]; cannabidiol [PMID 33244087].
H4C2 is affected by chloromethylisothiazolinone [PMID 29267982]; cinnamaldehyde [PMID 29267982]; cisplatin [PMID 27594783]; copper(II) sulfate [PMID 19549813, 20599845]; cyclosporin A [PMID 22147139]; dexamethasone [PMID 12070353, 15382119, 28628672]; dimethyl sulfoxide [PMID 15964820]; disodium selenite [PMID 24383545]; entinostat [PMID 15059916]; enzyme inhibitor [PMID 23301498]; ethanol [PMID 28986285]; fluticasone [PMID 15531761]; fulvestrant [PMID 31601247]; gemcitabine [PMID 17039268]; homocysteine [PMID 17698632]; hydrogen peroxide [PMID 18951874]; hydroquinone [PMID 23416264]; indometacin [PMID 28628672]; lipopolysaccharide [PMID 15382119]; lucanthone [PMID 21148553]; methoxyacetic acid [PMID 15103026, 18199887]; methylarsonous acid [PMID 19732783]; methylisothiazolinone [PMID 31629900]; mocetinostat [PMID 19215824]; naphthoquinone [PMID 23811387].
H4C2 is affected by nickel dichloride [PMID 16522665]; panobinostat [PMID 19215824]; phenethyl isothiocyanate [PMID 26678675]; picene [PMID 32251684]; polychlorobiphenyl [PMID 21334430]; progesterone [PMID 15857753]; propanal [PMID 26079696]; quizartinib [PMID 34665271]; ribonucleotide; silicon dioxide [PMID 25895662]; sodium arsenite [PMID 19732783]; theophylline [PMID 18951874]; trichostatin A [PMID 12070353, 16009488, 16740727, 17330857, 17698632, 19503093]; valproic acid [PMID 15103026, 19924110]; versicolorin A [PMID 32106047].
H4C2 is in a complex with CCNA1; CSF2; G3BP1; MGMT; PLAUR; PTEN; PTGS2; RARB; RBP1; SLC1A2; TGM2.